Relations of Homo sapiens GULOP in Comparative Toxicogenomics Database, through Pathway Commons

GULOP is affected by benzo[a]pyrene [PMID 32234424].